MNXR191757: RXN-9396.c

Reaction: (1R,4R)-dihydrocarvone + H(+) + O2 + NADPH = (3R,6R)-6-isopropenyl-3-methyloxepan-2-one + NADP(+) + H2O
Mass and charge balanced.
Compounds:
- (1R,4R)-dihydrocarvone (MNXM1105054; chebi:154), C10H16O, charge 0, SMILES C=C(C)[C@@H]1CC[C@@H](C)C(=O)C1
- H(+) (MNXM1; mnx:PROTON), H, charge 1, SMILES [H+]
- O2 (MNXM735438; chebi:15379), O2, charge 0, SMILES O=O
- NADPH (MNXM738702; chebi:57783), C21H26N7O17P3, charge -4, SMILES NC(=O)C1=CN([C@@H]2O[C@H](COP(=O)([O-])OP(=O)([O-])OC[C@H]3O[C@@H](N4C=NC5=C4N=CN=C5N)[C@H](OP(=O)([O-])[O-])[C@@H]3O)[C@@H](O)[C@H]2O)C=CC1
- (3R,6R)-6-isopropenyl-3-methyloxepan-2-one (MNXM1107534; chebi:64230), C10H16O2, charge 0, SMILES C=C(C)[C@@H]1CC[C@@H](C)C(=O)OC1
- NADP(+) (MNXM5; chebi:58349), C21H25N7O17P3, charge -3, SMILES NC(=O)C1=CC=C[N+]([C@@H]2O[C@H](COP(=O)([O-])OP(=O)([O-])OC[C@H]3O[C@@H](N4C=NC5=C4N=CN=C5N)[C@H](OP(=O)([O-])[O-])[C@@H]3O)[C@@H](O)[C@H]2O)=C1
- H2O (WATER; mnx:WATER), H2O, charge 0, SMILES [H]O[H]
EC numbers: 1.14.13.105 (monocyclic monoterpene ketone monooxygenase)

The same reaction in each source database:
- MetaCyc RXN-9396: (+)-dihydrocarvone + NADPH + H+ + dioxygen => (3R,6R)-6-isopropenyl-3-methyloxepan-2-one + NADP+ + H2O
- Rhea 32587: (1R,4R)-dihydrocarvone + NADPH + O2 + H(+) = (3R,6R)-6-isopropenyl-3-methyloxepan-2-one + NADP(+) + H2O
- ModelSEED rxn25542 (RXN-9396.c): NADPH + O2 + H+ + (1R,4R)-Dihydrocarvone = H2O + NADP + (3R,6R)-6-isopropenyl-3-methyloxepan-2-one
